Pathway figure: SMICA/B-mediated NKG2D pathway immunosuppression and tumor microenvironment synergy
Paper: Targeting the MICA/B-NKG2D axis in cancer: from molecular structure to immunotherapeutic strategies—a narrative review. Yuwei Zheng, et al. Transl Cancer Res. 2026 Apr 28;15(4). PMC13190700, F3
Text mining of the figure suggests these Homo sapiens genes: MICA, MICB, KLRK1, HCST, CD8A, CD8B, TGFB1, TGFB2, TGFB3, IL15, PIK3CA, PIK3CB, PIK3CD, PIK3CG, PIK3R3, PIK3R4, PIK3R5, PIK3R6, PIK3R1, PIK3R2, NCR3, NCR1, CD247, TRA, TRB, TRD, TRG

Caption: Mechanisms of sMICA/B-mediated NKG2D pathway immunosuppression and tumor microenvironment synergy. CD3ζ, CD3 zeta chain; CD8+ T cell, CD8-positive T cell; DAP10, DNAX-activating protein 10; IFN-γ, interferon-gamma; IL-15, interleukin-15; MICA/B, major histocompatibility complex class I chain-related proteins A and B; NK cell, natural killer cell; NKG2D, natural killer group 2 member D; NKp30/46, natural killer p30/46; PI3K, phosphatidylinositol 3-kinase; sMICA/B, soluble MICA/B; TCR, T cell receptor; TGF-β, transforming growth factor-beta; TME, tumor microenvironment; Ub, ubiquitin. Created in BioRender.Li,X. (2026) https://BioRender.com/hh5fju4
